Pathway: peptidoglycan biosynthesis
Organism: Helicobacter pylori (strain J99 / ATCC 700824) (Campylobacter pylori J99)

Class: Cell wall biogenesis

Member: D-alanine--D-alanine ligase, gene ddl (jhp_0675), UniProt Q9ZLA5, EC 6.3.2.4
  2 D-alanine + ATP = D-alanyl-D-alanine + ADP + phosphate + H(+) [RHEA:11224]
  Cofactors: Mg(2+), Mn(2+)
  Location: Cytoplasm
  Evidence for the pathway: by sequence model
Member: Probable peptidoglycan glycosyltransferase FtsW, gene ftsW (jhp_1468), UniProt Q9ZJ48, EC 2.4.99.28
  [GlcNAc-(1->4)-Mur2Ac(oyl-L-Ala-gamma-D-Glu-L-Lys-D-Ala-D-Ala)](n)-di-trans,octa-cis-undecaprenyl diphosphate + beta-D-GlcNAc-(1->4)-Mur2Ac(oyl-L-Ala-gamma-D-Glu-L-Lys-D-Ala-D-Ala)-di-trans,octa-cis-undecaprenyl diphosphate = [GlcNAc-(1->4)-Mur2Ac(oyl-L-Ala-gamma-D-Glu-L-Lys-D-Ala-D-Ala)](n+1)-di-trans,octa-cis-undecaprenyl diphosphate + di-trans,octa-cis-undecaprenyl diphosphate + H(+) [RHEA:23708]
  Location: Cell inner membrane; Multi-pass membrane protein
  Evidence for the pathway: by similarity
Member: Phospho-N-acetylmuramoyl-pentapeptide-transferase, gene mraY (jhp_0445), UniProt Q9ZLY1, EC 2.7.8.13
  UDP-N-acetyl-alpha-D-muramoyl-L-alanyl-gamma-D-glutamyl-meso-2,6-diaminopimeloyl-D-alanyl-D-alanine + di-trans,octa-cis-undecaprenyl phosphate = di-trans,octa-cis-undecaprenyl diphospho-N-acetyl-alpha-D-muramoyl-L-alanyl-D-glutamyl-meso-2,6-diaminopimeloyl-D-alanyl-D-alanine + UMP [RHEA:28386]
  Cofactors: Mg(2+)
  Location: Cell inner membrane; Multi-pass membrane protein
  Function: Catalyzes the initial step of the lipid cycle reactions in the biosynthesis of the cell wall peptidoglycan: transfers peptidoglycan precursor phospho-MurNAc-pentapeptide from UDP-MurNAc-pentapeptide onto the lipid carrier undecaprenyl phosphate, yielding undecaprenyl-pyrophosphoryl-MurNAc-pentapeptide, known as lipid I.
  Evidence for the pathway: by sequence model
Member: Peptidoglycan glycosyltransferase MrdB, gene mrdB (jhp_0680), UniProt Q9ZLA0, EC 2.4.99.28
  [GlcNAc-(1->4)-Mur2Ac(oyl-L-Ala-gamma-D-Glu-L-Lys-D-Ala-D-Ala)](n)-di-trans,octa-cis-undecaprenyl diphosphate + beta-D-GlcNAc-(1->4)-Mur2Ac(oyl-L-Ala-gamma-D-Glu-L-Lys-D-Ala-D-Ala)-di-trans,octa-cis-undecaprenyl diphosphate = [GlcNAc-(1->4)-Mur2Ac(oyl-L-Ala-gamma-D-Glu-L-Lys-D-Ala-D-Ala)](n+1)-di-trans,octa-cis-undecaprenyl diphosphate + di-trans,octa-cis-undecaprenyl diphosphate + H(+) [RHEA:23708]
  Location: Cell inner membrane; Multi-pass membrane protein
  Function: Peptidoglycan polymerase that is essential for cell wall elongation.
  Evidence for the pathway: by sequence model
Member: UDP-N-acetylglucosamine 1-carboxyvinyltransferase, gene murA (jhp_0593), UniProt Q9ZLI6, EC 2.5.1.7
  phosphoenolpyruvate + UDP-N-acetyl-alpha-D-glucosamine = UDP-N-acetyl-3-O-(1-carboxyvinyl)-alpha-D-glucosamine + phosphate [RHEA:18681]
  Location: Cytoplasm
  Evidence for the pathway: by sequence model
Member: UDP-N-acetylenolpyruvoylglucosamine reductase, gene murB (jhp_1313), UniProt Q9ZJJ4, EC 1.3.1.98
  UDP-N-acetyl-alpha-D-muramate + NADP(+) = UDP-N-acetyl-3-O-(1-carboxyvinyl)-alpha-D-glucosamine + NADPH + H(+) [RHEA:12248]
  Cofactors: FAD
  Location: Cytoplasm
  Function: Cell wall formation.
Member: UDP-N-acetylmuramate--L-alanine ligase, gene murC (jhp_0567), UniProt Q9ZLL2, EC 6.3.2.8
  UDP-N-acetyl-alpha-D-muramate + L-alanine + ATP = UDP-N-acetyl-alpha-D-muramoyl-L-alanine + ADP + phosphate + H(+) [RHEA:23372]
  Location: Cytoplasm
  Function: Cell wall formation.
  Evidence for the pathway: by sequence model
Member: UDP-N-acetylmuramoylalanine--D-glutamate ligase, gene murD (jhp_0446), UniProt Q9ZLY0, EC 6.3.2.9
  UDP-N-acetyl-alpha-D-muramoyl-L-alanine + D-glutamate + ATP = UDP-N-acetyl-alpha-D-muramoyl-L-alanyl-D-glutamate + ADP + phosphate + H(+) [RHEA:16429]
  Location: Cytoplasm
  Evidence for the pathway: by sequence model
Member: UDP-N-acetylmuramoyl-L-alanyl-D-glutamate--2,6-diaminopimelate ligase, gene murE (jhp_1387), UniProt Q9ZJC6, EC 6.3.2.13
  UDP-N-acetyl-alpha-D-muramoyl-L-alanyl-D-glutamate + meso-2,6-diaminopimelate + ATP = UDP-N-acetyl-alpha-D-muramoyl-L-alanyl-gamma-D-glutamyl-meso-2,6-diaminopimelate + ADP + phosphate + H(+) [RHEA:23676]
  Cofactors: Mg(2+)
  Location: Cytoplasm
  Function: Catalyzes the addition of meso-diaminopimelic acid to the nucleotide precursor UDP-N-acetylmuramoyl-L-alanyl-D-glutamate (UMAG) in the biosynthesis of bacterial cell-wall peptidoglycan.
  Evidence for the pathway: by sequence model
Member: UDP-N-acetylglucosamine--N-acetylmuramyl-(pentapeptide) pyrophosphoryl-undecaprenol N-acetylglucosamine transferase, gene murG (jhp_1082), UniProt Q9ZK59, EC 2.4.1.227
  di-trans,octa-cis-undecaprenyl diphospho-N-acetyl-alpha-D-muramoyl-L-alanyl-D-glutamyl-meso-2,6-diaminopimeloyl-D-alanyl-D-alanine + UDP-N-acetyl-alpha-D-glucosamine = di-trans,octa-cis-undecaprenyl diphospho-[N-acetyl-alpha-D-glucosaminyl-(1->4)]-N-acetyl-alpha-D-muramoyl-L-alanyl-D-glutamyl-meso-2,6-diaminopimeloyl-D-alanyl-D-alanine + UDP + H(+) [RHEA:31227]
  Location: Cell inner membrane; Peripheral membrane protein; Cytoplasmic side
  Function: Cell wall formation. Catalyzes the transfer of a GlcNAc subunit on undecaprenyl-pyrophosphoryl-MurNAc-pentapeptide (lipid intermediate I) to form undecaprenyl-pyrophosphoryl-MurNAc-(pentapeptide)GlcNAc (lipid intermediate II).
  Evidence for the pathway: by sequence model
Member: Glutamate racemase, gene murI (jhp_0496), UniProt Q9ZLT0, EC 5.1.1.3
  L-glutamate = D-glutamate [RHEA:12813] PMID:17568739, PMID:19097892, PMID:22877632
  Evidence for the pathway: experimental (PMID:17568739)
Member: Probable lipid II flippase MurJ, gene murJ (jhp_0817), UniProt Q9ZKW7
  Location: Cell inner membrane; Multi-pass membrane protein
  Function: Involved in peptidoglycan biosynthesis. Transports lipid-linked peptidoglycan precursors from the inner to the outer leaflet of the cytoplasmic membrane.
  Evidence for the pathway: by sequence model
